Left side:
- (2E,4Z,7Z,10Z,13Z,16Z,19Z)-docosaheptaenoyl-CoA [(2E,4Z,7Z,10Z,13Z,16Z,19Z)-docosaheptaenoyl-CoA(4−)]: CHEBI:77559; formula C43H60N7O17P3S, charge -4; SMILES CC/C=C\C/C=C\C/C=C\C/C=C\C/C=C\C/C=C\C=C\C(=O)SCCNC(=O)CCNC(=O)[C@H](O)C(C)(C)COP(=O)([O-])OP(=O)([O-])OC[C@H]1O[C@@H](n2cnc3c(N)ncnc32)[C@H](O)[C@@H]1OP(=O)([O-])[O-]
- NADPH [NADPH(4−)]: CHEBI:57783; formula C21H26N7O17P3, charge -4; SMILES NC(=O)C1=CN([C@@H]2O[C@H](COP(=O)([O-])OP(=O)([O-])OC[C@H]3O[C@@H](n4cnc5c(N)ncnc54)[C@H](OP(=O)([O-])[O-])[C@@H]3O)[C@@H](O)[C@H]2O)C=CC1
- H(+) [hydron]: CHEBI:15378; formula H, charge 1; SMILES [H+]
Right side:
- (3E,7Z,10Z,13Z,16Z,19Z)-docosahexaenoyl-CoA [(3E,7Z,10Z,13Z,16Z,19Z)-docosahexaenoyl-CoA(4−)]: CHEBI:84791; formula C43H62N7O17P3S, charge -4; SMILES CC/C=C\C/C=C\C/C=C\C/C=C\C/C=C\CC/C=C/CC(=O)SCCNC(=O)CCNC(=O)[C@H](O)C(C)(C)COP(=O)([O-])OP(=O)([O-])OC[C@H]1O[C@@H](n2cnc3c(N)ncnc32)[C@H](O)[C@@H]1OP(=O)([O-])[O-]
- NADP(+) [NADP(3−)]: CHEBI:58349; formula C21H25N7O17P3, charge -3; SMILES NC(=O)c1ccc[n+]([C@@H]2O[C@H](COP(=O)([O-])OP(=O)([O-])OC[C@H]3O[C@@H](n4cnc5c(N)ncnc54)[C@H](OP(=O)([O-])[O-])[C@@H]3O)[C@@H](O)[C@H]2O)c1
Reaction SMILES (left to right): CC/C=C\C/C=C\C/C=C\C/C=C\C/C=C\C/C=C\C=C\C(=O)SCCNC(=O)CCNC(=O)[C@H](O)C(C)(C)COP(=O)([O-])OP(=O)([O-])OC[C@H]1O[C@@H](N2C=NC3=C2N=CN=C3N)[C@H](O)[C@@H]1OP(=O)([O-])[O-].NC(=O)C1=CN([C@@H]2O[C@H](COP(=O)([O-])OP(=O)([O-])OC[C@H]3O[C@@H](N4C=NC5=C4N=CN=C5N)[C@H](OP(=O)([O-])[O-])[C@@H]3O)[C@@H](O)[C@H]2O)C=CC1.[H+]>>CC/C=C\C/C=C\C/C=C\C/C=C\C/C=C\CC/C=C/CC(=O)SCCNC(=O)CCNC(=O)[C@H](O)C(C)(C)COP(=O)([O-])OP(=O)([O-])OC[C@H]1O[C@@H](N2C=NC3=C2N=CN=C3N)[C@H](O)[C@@H]1OP(=O)([O-])[O-].NC(=O)C1=CC=C[N+]([C@@H]2O[C@H](COP(=O)([O-])OP(=O)([O-])OC[C@H]3O[C@@H](N4C=NC5=C4N=CN=C5N)[C@H](OP(=O)([O-])[O-])[C@@H]3O)[C@@H](O)[C@H]2O)=C1
Status: approved, chemically balanced.

Enzymes curated in Swiss-Prot (5 proteins, 5 organisms):
- Homo sapiens (Human): DECR2, Peroxisomal 2,4-dienoyl-CoA reductase [(3E)-enoyl-CoA-producing] (Q9NUI1; experimental; PMID:11514237)
- Mus musculus (Mouse): Decr2, Peroxisomal 2,4-dienoyl-CoA reductase [(3E)-enoyl-CoA-producing] (Q9WV68; experimental; PMID:10464321)
- Rattus norvegicus (Rat): Decr2, Peroxisomal 2,4-dienoyl-CoA reductase [(3E)-enoyl-CoA-producing] (Q9Z2M4; experimental; PMID:11514237)
- Danio rerio (Zebrafish) (Brachydanio rerio): decr2, Peroxisomal 2,4-dienoyl-CoA reductase [(3E)-enoyl-CoA-producing] (Q6NV34; by similarity)
- Pongo abelii (Sumatran orangutan) (Pongo pygmaeus abelii): DECR2, Peroxisomal 2,4-dienoyl-CoA reductase [(3E)-enoyl-CoA-producing] (Q5RBV3; by similarity)

Literature: PMID:8663162, PMID:11514237

These participants make up RHEA:44920: (2E,4Z,7Z,10Z,13Z,16Z,19Z)-docosaheptaenoyl-CoA + NADPH + H(+) = (3E,7Z,10Z,13Z,16Z,19Z)-docosahexaenoyl-CoA + NADP(+)
Specific form of: a (2E,4Z)-dienoyl-CoA + NADPH + H(+) = a 4,5-saturated-(3E)-enoyl-CoA + NADP(+) (RHEA:61892)
